FGF20 (Homo sapiens): relations recorded in Comparative Toxicogenomics Database
Gene-to-gene relations here were derived automatically, often by joining two papers through a shared chemical. They need not mean that one gene acts on the other.

FGF20 catalyses a step that precedes the step catalysed by ABCC4 [PMID 12360478, 22155354, 27659809]; APP [PMID 12360478, 28721267]; CGA [PMID 12360478, 21251947, 25016925]; CYP4A11 [PMID 12360478, 23747687]; EGFR [PMID 12360478, 16213893]; F2 [PMID 12360478, 26385185]; IL1B [PMID 11882577, 12360478, 12681956, 15180920, 17605605, 21878375 and 2 more]; IL4 [PMID 12360478, 19767084, 23688403]; PLA2G4A [PMID 12360478, 20850495]; PTGS2 [PMID 12360478, 18187276, 20850495, 21913898]; TNF [PMID 12360478, 16784723, 17192516, 18549505, 21334316, 32613688].
FGF20 changes the state of ATF1 [PMID 12164941, 12360478]; ATF3 [PMID 12360478, 30409902]; BAX [PMID 12360478]; CASP3 [PMID 12360478, 25094029]; CASP9 [PMID 12360478, 25094029]; CCL2 [PMID 12360478, 21913898]; CCL3 [PMID 12360478, 21913898]; CCL4 [PMID 12360478, 21913898]; CREB1 [PMID 12164941, 12360478]; CXCL10 [PMID 12360478, 21913898]; CXCL8 [PMID 12360478, 17709599, 18832182, 21533553, 23526216]; CYP19A1 [PMID 12360478, 19001523, 20351196, 30409902]; DDIT3 [PMID 12360478, 17709599]; EP300 [PMID 12360478, 30409902]; ESRRA [PMID 12360478, 20351196]; HIF1A [PMID 12360478, 30409902]; HPGD [PMID 12360478, 25526675]; IL12A [PMID 11369638, 12360478]; IL12B [PMID 11369638, 12360478]; IL13 [PMID 12360478, 15788148]; IL4 [PMID 12360478, 15788148]; IL5 [PMID 12360478, 15788148]; IL6 [PMID 12360478, 15379866, 20388727, 21533553, 21803157]; MMP9 [PMID 12360478, 19880272]; NR2F2 [PMID 12360478, 19001523].
FGF20 changes the state of NR5A1 [PMID 12360478, 19001523]; PARP1 [PMID 12360478, 19289254]; PTGDR [PMID 9579725, 12360478, 27636113]; PTGER1 [PMID 12360478, 20335389]; PTGER2 [PMID 12360478, 27636113, 30102254]; PTGER3 [PMID 12360478, 17242161, 30102254]; PTGS2 [PMID 12164941, 12360478]; PTK2 [PMID 12360478, 12837940, 16396944]; SIRT1 [PMID 12360478, 30409902]; STAR [PMID 12360478, 19001523]; TNF [PMID 12360478, 15379866, 20388727, 21803157, 21913898, 25866079]; TP53 [PMID 12360478, 18446786]; VEGFA [PMID 12360478, 18832182]; WT1 [PMID 12360478, 19001523].
FGF20 controls production of prostaglandin E2 [PMID 12360478].
FGF20 is affected by 4,4'-sulfonyldiphenol [PMID 31601247]; N(alpha)-methyl-L-tryptophan [PMID 31054353]; aflatoxin B1 [PMID 27153756]; benzo[a]pyrene [PMID 27901495]; bisphenol A [PMID 31601247]; butanal [PMID 26079696]; fulvestrant [PMID 31601247]; manganese(II) chloride [PMID 28986288]; propanal [PMID 26079696].